Regulon: TmcR regulon
Species: Desulfovibrio vulgaris str. Miyazaki F
Database: RegPrecise 3
Biological process: Energy metabolism
Regulator family: Rrf2
Regulator locus tag: DvMF_2547, DvMF_2546
Regulog: TmcR - Desulfovibrionales
Regulator type: Transcription factor
Size: 8 genes in 1 operons
Method: comparative genomics reconstruction; positions are relative to the first gene's start codon

Regulated operons:
- tmcD-tmcC-tmcB-tmcA-DvMF_2553-DvMF_2552-DvMF_2551-DvMF_2550. Sites: AACTATACCATTGCAGTATACAA at -195 (score 5.7); AAATCTACCACGCAAGTAGACTA at -170 (score 6.1). Genes: tmcD (DvMF_2557): hypothetical protein; tmcC (DvMF_2556): Transmembrane complex, integral membrane protein; tmcB (DvMF_2555): Transmembrane complex, ferredoxin, 2 [4Fe-4S]; tmcA (DvMF_2554): cytochrome c class III; DvMF_2553: hypothetical protein; DvMF_2552: Universal stress protein family; DvMF_2551: response regulator receiver protein; DvMF_2550: multi-sensor signal transduction histidine kinase.
